Curated chemical-gene interactions, Comparative Toxicogenomics Database (part 1 of 3)
Organism: Rattus norvegicus

The compound results in increased expression of mRNA:
- Abcg1, Acacb, Acadsb, Acadvl, Aqp1, Art3, Atp2c1, Bcl2l1, Cacna1c, Cadps, Cd36, Cdkn1a, Cebpb, Cebpd, Cpt1a, Cs, Ctsl, Cyp4b1, Ddit4, Dgat1, Eef2k, Ephx1, Fgf1, Flt1, Gata6, Gcnt1, Glul, Hmox1, Idh1, Kcnj5, Kcnj8, Kcnq1, Klf15, Klf9, Mtus1, Myh7, Nr1d2, Pdk2, Pdk4, Pdp1, Pim3, Pkia, Pla2g4a, Plcb4, Por, Prpsap2, Ptprd, Pxk, Scn1a, Sulf1, Sult1a1, Timp3, Ucp3, Xdh (PMID 17074742)
- Cyp2e1, Gsta4, Slc6a3 (PMID 20553223)
- Mt1a, Slc30a1, Slc30a2 (PMID 11208937)
- Cxcl2 (PMID 11708899)
- Mt2 (PMID 17241390)
- Nedd4 (PMID 20100827)
- Slc39a10 (PMID 16804107)

The compound results in decreased expression of mRNA:
- Actc1, Anxa2, Art1, Calm1, Calm3, Ccnd1, Ccnd2, Cnn3, Cox17, Cox8a, Dusp5, Ednrb, Gata4, Gja1, Hk1, Hmgcr, Hsp90aa1, Kdr, Map3k1, Mpst, Pdia6, Pdp2, Pfkfb2, Pfkl, Ppm1b, Rgs19, Slc20a1, Thbd, Tpm4, Vegfc (PMID 17074742)
- Alb, Ghr, Igf1 (PMID 9685221)
- Slc18a2 (PMID 20553223)
- Slc39a10 (PMID 16804107)

The compound results in increased expression of protein:
- Mt1a, Mt2 (PMID 25724285)
- Bcl2 (PMID 16799065)
- Hspa1a (PMID 16949620)
- Hspa1b (PMID 16984587)
- Nedd4 (PMID 20100827)
- Slc30a1 (PMID 9560190)
- Slc39a10 (PMID 16804107)
- Slc6a3 (PMID 20553223)

The compound results in decreased expression of protein:
- Grk1, Parp1 (PMID 16799065)
- Slc18a2, Th (PMID 20553223)
- Slc39a10 (PMID 16804107)

The compound deficiency results in decreased expression of mRNA:
- Mt1a, Slc30a1, Slc30a2, Slc30a4 (PMID 11208937)
- Lep (PMID 11568307)

The compound results in increased phosphorylation of protein:
- Egfr, Mapk1, Mapk3 (PMID 19946718)
- Akt1 (PMID 20100827)

The compound results in increased activity of protein:
- Gsta4, Mpo (PMID 25724285)
- Alad (PMID 7084431)

The compound results in decreased activity of protein:
- Cat, Gsr (PMID 20553223)
- Gnas (PMID 15546818)

The compound results in increased cleavage of protein:
- Casp3 (PMID 16799065)

The compound results in increased ubiquitination of protein:
- Pten (PMID 20100827)

Interactions in context:
- Melatonin promotes the reaction [the compound inhibits the reaction [Aluminum Chloride results in increased expression of ACHE protein]] (PMID 35526705)
- the compound inhibits the reaction [Aluminum Chloride results in increased expression of ACHE protein] (PMID 35526705)
- the compound promotes the reaction [Melatonin inhibits the reaction [Aluminum Chloride results in increased expression of ACHE protein]] (PMID 35526705)
- [the compound results in increased abundance of Zinc] inhibits the reaction [Streptozocin results in increased activity of ADA protein] (PMID 32864810)
- RTKI cpd inhibits the reaction [the compound results in increased phosphorylation of AKT1 protein] (PMID 19946718)
- tyrphostin AG 1024 inhibits the reaction [the compound results in increased phosphorylation of AKT1 protein] (PMID 19946718)
- Wortmannin inhibits the reaction [the compound results in increased phosphorylation of AKT1 protein] (PMID 20100827)
- Acetylcysteine promotes the reaction [the compound inhibits the reaction [sodium arsenite results in decreased activity of ALAD protein]] (PMID 16959597)
- indium trichloride inhibits the reaction [the compound results in increased activity of ALAD protein] (PMID 7084431)
- the compound inhibits the reaction [indium trichloride results in decreased activity of ALAD protein] (PMID 7084431)
- the compound inhibits the reaction [Lithium Carbonate results in decreased activity of ALAD protein] (PMID 19083387)
- the compound inhibits the reaction [sodium arsenite results in decreased activity of ALAD protein] (PMID 16959597)
- Melatonin promotes the reaction [the compound inhibits the reaction [Aluminum Chloride results in increased expression of APP protein]] (PMID 35526705)
- Melatonin promotes the reaction [the compound inhibits the reaction [Aluminum Chloride results in increased expression of APP protein modified form]] (PMID 35526705)
- the compound inhibits the reaction [Aluminum Chloride results in increased expression of APP protein] (PMID 35526705)
- the compound inhibits the reaction [Aluminum Chloride results in increased expression of APP protein modified form] (PMID 35526705)
- the compound promotes the reaction [Melatonin inhibits the reaction [Aluminum Chloride results in increased expression of APP protein]] (PMID 35526705)
- the compound promotes the reaction [Melatonin inhibits the reaction [Aluminum Chloride results in increased expression of APP protein modified form]] (PMID 35526705)
- [the compound results in increased abundance of Zinc] inhibits the reaction [Sodium Benzoate results in decreased expression of AR mRNA] (PMID 39106537)
- 6-hydroxy-2,5,7,8-tetramethylchroman-2-carboxylic acid inhibits the reaction [the compound results in increased expression of BCL2 protein] (PMID 16799065)
- Metipranolol inhibits the reaction [the compound results in increased expression of BCL2 protein] (PMID 16799065)
- Melatonin promotes the reaction [the compound inhibits the reaction [Aluminum Chloride results in decreased expression of BDNF protein]] (PMID 35526705)
- the compound inhibits the reaction [Aluminum Chloride results in decreased expression of BDNF protein] (PMID 35526705)
- the compound promotes the reaction [Melatonin inhibits the reaction [Aluminum Chloride results in decreased expression of BDNF protein]] (PMID 35526705)
- 6-hydroxy-2,5,7,8-tetramethylchroman-2-carboxylic acid inhibits the reaction [the compound results in increased cleavage of CASP3 protein] (PMID 16799065)
- Melatonin promotes the reaction [the compound inhibits the reaction [Aluminum Chloride results in increased expression of CASP3 protein]] (PMID 35526705)
- Metipranolol inhibits the reaction [the compound results in increased cleavage of CASP3 protein] (PMID 16799065)
- the compound inhibits the reaction [Aluminum Chloride results in increased expression of CASP3 protein] (PMID 35526705)
- the compound inhibits the reaction [Carmustine results in increased activity of CASP3 protein] (PMID 20046642)
- the compound promotes the reaction [Melatonin inhibits the reaction [Aluminum Chloride results in increased expression of CASP3 protein]] (PMID 35526705)
- [the compound results in increased abundance of Zinc] inhibits the reaction [Sodium Benzoate results in increased expression of CASP3 protein] (PMID 39106537)
- Paraquat promotes the reaction [the compound results in decreased activity of CAT protein] (PMID 20553223)
- the compound inhibits the reaction [Aluminum Chloride results in decreased activity of CAT protein] (PMID 22422511)
- the compound promotes the reaction [Paraquat results in decreased activity of CAT protein] (PMID 20553223)
- [the compound results in increased abundance of Zinc] inhibits the reaction [Sodium Benzoate results in decreased activity of CAT protein] (PMID 39106537)
- [the compound results in increased abundance of Zinc] inhibits the reaction [Sodium Benzoate results in decreased expression of CAT protein] (PMID 36265761)
- [the compound results in increased abundance of Zinc] inhibits the reaction [Streptozocin results in decreased activity of CAT protein] (PMID 32864810)
- [the compound results in increased abundance of Zinc] which results in decreased activity of CAT protein (PMID 32864810)
- the compound inhibits the reaction [Aluminum Chloride results in decreased expression of CTNNB1 protein] (PMID 35526705)
- Paraquat promotes the reaction [the compound results in increased expression of CYP2E1 mRNA] (PMID 20553223)
- the compound promotes the reaction [Paraquat results in increased expression of CYP2E1 mRNA] (PMID 20553223)
- the compound inhibits the reaction [SCH 23390 binds to DRD1 protein] (PMID 9109525)
- the compound inhibits the reaction [3-N-methylspiperone binds to DRD2 protein] (PMID 9109525)
- [the compound co-treated with EGF protein] results in increased expression of MT1A mRNA (PMID 7705776)
- the compound affects the reaction [GH protein results in increased expression of IGF1 mRNA] (PMID 9685221)
- 6-hydroxy-2,5,7,8-tetramethylchroman-2-carboxylic acid inhibits the reaction [the compound results in decreased expression of GRK1 protein] (PMID 16799065)
- Metipranolol inhibits the reaction [the compound results in decreased expression of GRK1 protein] (PMID 16799065)
- Melatonin promotes the reaction [the compound inhibits the reaction [Aluminum Chloride results in increased expression of GSK3B protein modified form]] (PMID 35526705)
- the compound inhibits the reaction [Aluminum Chloride results in increased expression of GSK3B protein modified form] (PMID 35526705)
- the compound promotes the reaction [Melatonin inhibits the reaction [Aluminum Chloride results in increased expression of GSK3B protein modified form]] (PMID 35526705)
- Acetylcysteine inhibits the reaction [Paraquat promotes the reaction [the compound results in decreased activity of GSR protein]] (PMID 25724285)
- Acetylcysteine inhibits the reaction [the compound promotes the reaction [Paraquat results in decreased activity of GSR protein]] (PMID 25724285)
- Acetylcysteine inhibits the reaction [the compound results in decreased activity of GSR protein] (PMID 25724285)
- Acetylcysteine promotes the reaction [EUK-134 inhibits the reaction [Paraquat promotes the reaction [the compound results in decreased activity of GSR protein]]] (PMID 25724285)
- Acetylcysteine promotes the reaction [EUK-134 inhibits the reaction [the compound promotes the reaction [Paraquat results in decreased activity of GSR protein]]] (PMID 25724285)
- Acetylcysteine promotes the reaction [EUK-134 inhibits the reaction [the compound results in decreased activity of GSR protein]] (PMID 25724285)
- Acetylcysteine promotes the reaction [the compound inhibits the reaction [EUK-134 results in decreased activity of GSR protein]] (PMID 25724285)
- EUK-134 inhibits the reaction [Paraquat promotes the reaction [the compound results in decreased activity of GSR protein]] (PMID 25724285)
- EUK-134 inhibits the reaction [the compound promotes the reaction [Paraquat results in decreased activity of GSR protein]] (PMID 25724285)
- EUK-134 inhibits the reaction [the compound results in decreased activity of GSR protein] (PMID 25724285)
- EUK-134 promotes the reaction [Acetylcysteine inhibits the reaction [Paraquat promotes the reaction [the compound results in decreased activity of GSR protein]]] (PMID 25724285)
- EUK-134 promotes the reaction [Acetylcysteine inhibits the reaction [the compound promotes the reaction [Paraquat results in decreased activity of GSR protein]]] (PMID 25724285)
- EUK-134 promotes the reaction [Acetylcysteine inhibits the reaction [the compound results in decreased activity of GSR protein]] (PMID 25724285)
- Paraquat promotes the reaction [the compound results in decreased activity of GSR protein] (PMID 20553223, 25724285)
- the compound inhibits the reaction [Carmustine results in decreased activity of GSR protein] (PMID 20046642)
- the compound promotes the reaction [Paraquat results in decreased activity of GSR protein] (PMID 20553223, 25724285)
- [the compound results in increased abundance of Zinc] inhibits the reaction [Streptozocin results in decreased activity of GSR protein] (PMID 32864810)
- [the compound results in increased abundance of Zinc] which results in decreased activity of GSR protein (PMID 32864810)
- [Acetylcysteine co-treated with EUK-134] promotes the reaction [[the compound co-treated with Paraquat] results in increased activity of GSTA4 protein] (PMID 25724285)
- [EUK-134 co-treated with Acetylcysteine] promotes the reaction [the compound results in increased activity of GSTA4 protein] (PMID 25724285)
- Paraquat promotes the reaction [the compound results in increased expression of GSTA4 mRNA] (PMID 20553223, 25724285)
- [the compound co-treated with Paraquat] results in increased activity of GSTA4 protein (PMID 25724285)
- the compound promotes the reaction [Paraquat results in increased expression of GSTA4 mRNA] (PMID 20553223, 25724285)
- [the compound results in increased abundance of Zinc] inhibits the reaction [Sodium Benzoate results in decreased expression of HMOX1 protein] (PMID 39106537)
- the compound inhibits the reaction [Famotidine results in decreased expression of HSPA1A protein] (PMID 16945336)
- the compound inhibits the reaction [Omeprazole results in decreased expression of HSPA1A protein] (PMID 16945336)
- Pentetic Acid inhibits the reaction [the compound results in decreased expression of IGF1 mRNA] (PMID 9685221)
- Melatonin promotes the reaction [the compound inhibits the reaction [Aluminum Chloride results in increased expression of IL1B protein]] (PMID 35526705)
- the compound inhibits the reaction [Aluminum Chloride results in increased expression of IL1B protein] (PMID 35526705)
- the compound promotes the reaction [Melatonin inhibits the reaction [Aluminum Chloride results in increased expression of IL1B protein]] (PMID 35526705)
- [the compound results in increased abundance of Zinc] inhibits the reaction [Sodium Benzoate results in increased expression of IL1B protein] (PMID 36265761, 39106537)
- the compound deficiency results in decreased expression of and results in decreased secretion of LEP protein (PMID 11568307)
- RTKI cpd inhibits the reaction [the compound results in increased phosphorylation of MAPK1 protein] (PMID 19946718)
- tyrphostin AG 1024 inhibits the reaction [the compound results in increased phosphorylation of MAPK1 protein] (PMID 19946718)
- RTKI cpd inhibits the reaction [the compound results in increased phosphorylation of MAPK3 protein] (PMID 19946718)
- tyrphostin AG 1024 inhibits the reaction [the compound results in increased phosphorylation of MAPK3 protein] (PMID 19946718)
- Melatonin promotes the reaction [the compound inhibits the reaction [Aluminum Chloride results in increased expression of MAPT protein modified form]] (PMID 35526705)
- the compound inhibits the reaction [Aluminum Chloride results in increased expression of MAPT protein modified form] (PMID 35526705)
- the compound promotes the reaction [Melatonin inhibits the reaction [Aluminum Chloride results in increased expression of MAPT protein modified form]] (PMID 35526705)
- Acetylcysteine inhibits the reaction [Paraquat promotes the reaction [the compound results in increased activity of MPO protein]] (PMID 25724285)
- Acetylcysteine inhibits the reaction [the compound promotes the reaction [Paraquat results in increased activity of MPO protein]] (PMID 25724285)
- Acetylcysteine inhibits the reaction [the compound results in increased activity of MPO protein] (PMID 25724285)
- Acetylcysteine promotes the reaction [EUK-134 inhibits the reaction [Paraquat promotes the reaction [the compound results in increased activity of MPO protein]]] (PMID 25724285)
- Acetylcysteine promotes the reaction [EUK-134 inhibits the reaction [the compound promotes the reaction [Paraquat results in increased activity of MPO protein]]] (PMID 25724285)
- Acetylcysteine promotes the reaction [EUK-134 inhibits the reaction [the compound results in increased activity of MPO protein]] (PMID 25724285)
- EUK-134 inhibits the reaction [Paraquat promotes the reaction [the compound results in increased activity of MPO protein]] (PMID 25724285)
- EUK-134 inhibits the reaction [the compound promotes the reaction [Paraquat results in increased activity of MPO protein]] (PMID 25724285)
- EUK-134 inhibits the reaction [the compound results in increased activity of MPO protein] (PMID 25724285)
- EUK-134 promotes the reaction [Acetylcysteine inhibits the reaction [Paraquat promotes the reaction [the compound results in increased activity of MPO protein]]] (PMID 25724285)
- EUK-134 promotes the reaction [Acetylcysteine inhibits the reaction [the compound promotes the reaction [Paraquat results in increased activity of MPO protein]]] (PMID 25724285)
- EUK-134 promotes the reaction [Acetylcysteine inhibits the reaction [the compound results in increased activity of MPO protein]] (PMID 25724285)
- Paraquat promotes the reaction [the compound results in increased activity of MPO protein] (PMID 25724285)
- the compound promotes the reaction [Paraquat results in increased activity of MPO protein] (PMID 25724285)
- Acetylcysteine inhibits the reaction [Paraquat promotes the reaction [the compound results in increased expression of MT1A mRNA]] (PMID 25724285)
- Acetylcysteine inhibits the reaction [Paraquat promotes the reaction [the compound results in increased expression of MT1A protein]] (PMID 25724285)
- Acetylcysteine inhibits the reaction [the compound promotes the reaction [Paraquat results in increased expression of MT1A mRNA]] (PMID 25724285)
- Acetylcysteine inhibits the reaction [the compound promotes the reaction [Paraquat results in increased expression of MT1A protein]] (PMID 25724285)
- Acetylcysteine inhibits the reaction [the compound results in increased expression of MT1A mRNA] (PMID 25724285)
- Acetylcysteine inhibits the reaction [the compound results in increased expression of MT1A protein] (PMID 25724285)
- Acetylcysteine promotes the reaction [EUK-134 inhibits the reaction [Paraquat promotes the reaction [the compound results in increased expression of MT1A mRNA]]] (PMID 25724285)
- Acetylcysteine promotes the reaction [EUK-134 inhibits the reaction [Paraquat promotes the reaction [the compound results in increased expression of MT1A protein]]] (PMID 25724285)
- Acetylcysteine promotes the reaction [EUK-134 inhibits the reaction [the compound promotes the reaction [Paraquat results in increased expression of MT1A mRNA]]] (PMID 25724285)
- Acetylcysteine promotes the reaction [EUK-134 inhibits the reaction [the compound promotes the reaction [Paraquat results in increased expression of MT1A protein]]] (PMID 25724285)
- Acetylcysteine promotes the reaction [EUK-134 inhibits the reaction [the compound results in increased expression of MT1A mRNA]] (PMID 25724285)
- Acetylcysteine promotes the reaction [EUK-134 inhibits the reaction [the compound results in increased expression of MT1A protein]] (PMID 25724285)
- EUK-134 inhibits the reaction [Paraquat promotes the reaction [the compound results in increased expression of MT1A mRNA]] (PMID 25724285)
- EUK-134 inhibits the reaction [Paraquat promotes the reaction [the compound results in increased expression of MT1A protein]] (PMID 25724285)
- EUK-134 inhibits the reaction [the compound promotes the reaction [Paraquat results in increased expression of MT1A mRNA]] (PMID 25724285)
- EUK-134 inhibits the reaction [the compound promotes the reaction [Paraquat results in increased expression of MT1A protein]] (PMID 25724285)
- EUK-134 inhibits the reaction [the compound results in increased expression of MT1A mRNA] (PMID 25724285)
- EUK-134 inhibits the reaction [the compound results in increased expression of MT1A protein] (PMID 25724285)
- EUK-134 promotes the reaction [Acetylcysteine inhibits the reaction [Paraquat promotes the reaction [the compound results in increased expression of MT1A mRNA]]] (PMID 25724285)
- EUK-134 promotes the reaction [Acetylcysteine inhibits the reaction [Paraquat promotes the reaction [the compound results in increased expression of MT1A protein]]] (PMID 25724285)
- EUK-134 promotes the reaction [Acetylcysteine inhibits the reaction [the compound promotes the reaction [Paraquat results in increased expression of MT1A mRNA]]] (PMID 25724285)
- EUK-134 promotes the reaction [Acetylcysteine inhibits the reaction [the compound promotes the reaction [Paraquat results in increased expression of MT1A protein]]] (PMID 25724285)
- EUK-134 promotes the reaction [Acetylcysteine inhibits the reaction [the compound results in increased expression of MT1A mRNA]] (PMID 25724285)
- EUK-134 promotes the reaction [Acetylcysteine inhibits the reaction [the compound results in increased expression of MT1A protein]] (PMID 25724285)
- Paraquat promotes the reaction [the compound results in increased expression of MT1A mRNA] (PMID 20553223, 25724285)
- Paraquat promotes the reaction [the compound results in increased expression of MT1A protein] (PMID 25724285)
- [the compound co-treated with Cadmium Chloride] results in increased expression of MT1A mRNA (PMID 2219126)
- [the compound co-treated with ferrous sulfate] results in increased expression of and affects the localization of MT1A protein (PMID 17241390)
- the compound inhibits the reaction [Zinc deficiency results in decreased expression of MT1A mRNA] (PMID 3609024)
- the compound promotes the reaction [Paraquat results in increased expression of MT1A mRNA] (PMID 20553223, 25724285)
- the compound promotes the reaction [Paraquat results in increased expression of MT1A protein] (PMID 25724285)
- the compound results in increased expression of and affects the localization of MT1A protein (PMID 17241390)
- Acetylcysteine inhibits the reaction [Paraquat promotes the reaction [the compound results in increased expression of MT2A mRNA]] (PMID 25724285)
- Acetylcysteine inhibits the reaction [Paraquat promotes the reaction [the compound results in increased expression of MT2A protein]] (PMID 25724285)

Compound: Zinc Sulfate (MeSH D019287)
